Automatic matches of the figure's words to Homo sapiens gene names (unchecked): ABCA1, LCAT, TG, CETP, ACD

Caption: Schematic diagram of cholesterol metabolism showing the physiological compartments involved. Also shown are the key enzymes, receptors, transfer proteins, and lipoproteins participating in cholesterol synthesis, transport, and degradation. Abbreviations: ACAT, acyl-coA: cholesterol acyltransferase; CE, cholesterol ester; TG, triglyceride; apoB, apolipoprotein B; MTP, microsomal triglyceride transfer protein; SR-B1, scavenger receptor class B type 1; ABC A1, ATP binding cassette transporter A1; FC, free cholesterol; LCAT, lecithin cholesterol acyltransferase; CETP, cholesterol ester transfer protein. Reverse cholesterol transport involves transport of free (unesterified) cholesterol from peripheral cells to HDL. This is initiated by the ATP binding cassette transporter A1 (ABC A1). It is subsequently esterified by lecithin:cholesterol acyltransferase (LCAT). CETP mediates the transfer of cholesterol ester from HDL to VLDL and LDL, for disposal via the LDL receptor pathway, and of triglyceride in the opposite direction (plasma panel). Lack of CETP causes accumulation of cholesterol ester in HDL and thus increases the HDL cholesterol concentration in plasma
Paper: Is good cholesterol always good?. Gilbert R Thompson. BMJ. 2004 Aug 28;329(7464):471-472. PMC515190, F1
Pathway figure: Cholesterol metabolism showing the physiological compartments involved
